Pathway figure: Endothelial cell pyroptosis plays an important role in Kawasaki disease via HMGB1/RAGE/cathespin B signaling pathway and NLRP3 inflammasome activation
Paper: Endothelial cell pyroptosis plays an important role in Kawasaki disease via HMGB1/RAGE/cathespin B signaling pathway and NLRP3 inflammasome activation. Chang Jia, et al. Cell Death Dis. 2019 Oct;10(10):778. PMC6791856, F8
Possible Homo sapiens genes, matched automatically to the figure's text: HMGB1, CAT, NLRP3
Possible Mus musculus genes, matched automatically to the figure's text: Hmgb1, Cat, Nlrp3

Caption: High level of serum HMGB1 interacts with its receptor RAGE, enters lysosomes, and induces Cat B (cathepsin B) activation and release from the ruptured lysosomes. This is followed by NLRP3 inflammasome activation and subsequent induction of caspase-1-dependent pyroptosis
